# ZFHX4 (zinc finger homeobox 4)

Organism: Homo sapiens
Source: CollecTRI2
Regulator class: DNA-binding transcription factor
Content: signed links from curated resources and from text mining of abstracts (ExTRI2); counts in brackets are statements of an increase or a decrease

Activated targets (1):
- MMP13 (matrix metallopeptidase 13): ExTRI2; PMID 34732852

Targets with no sign in the literature, given a positive sign by the database's default rules (4):
- SP7 (Sp7 transcription factor): ExTRI2; PMID 34732852
- TWIST1 (twist family bHLH transcription factor 1): ExTRI2; PMID 31645542
- PHOX2B (paired like homeobox 2B): ExTRI2; PMID 33475140
- CHD4 (chromodomain helicase DNA binding protein 4): ExTRI2; PMID 24440720
